Fabp1 mouse PMID:15692150
GO-CAM causal activity model. Organism: Mus musculus.

Steps, upstream to downstream:
1. activity of Fabp1 [mutant phenotype: PMID 15692150]
   is causally upstream of or within step 2 (lipid metabolic process) [mutant phenotype: PMID 15692150]

2. lipid metabolic process
   input: branched-chain fatty acid [PMID 15692150]
   occurs in: liver [PMID 15692150]
   female

3. activity of Fabp1 [mutant phenotype: PMID 15692150]
   is causally upstream of or within step 4 (triglyceride metabolic process) [mutant phenotype: PMID 15692150]

4. triglyceride metabolic process
   occurs in: liver [PMID 15692150]
   female

5. activity of Fabp1 [mutant phenotype: PMID 15692150]
   is causally upstream of or within step 6 (cell death) [mutant phenotype: PMID 15692150]

6. cell death
   occurs in: liver [PMID 15692150]
   female

7. activity of Fabp1 [mutant phenotype: PMID 15692150]
   is causally upstream of or within step 8 (lipid metabolic process) [mutant phenotype: PMID 15692150]

8. lipid metabolic process
   input: phytanic acid [PMID 15692150]; pristanic acid [PMID 15692150]
   occurs in: liver [PMID 15692150]
   female

9. activity of Fabp1 [mutant phenotype: PMID 15692150]
   is causally upstream of or within step 10 (lipid metabolic process) [mutant phenotype: PMID 15692150]

10. lipid metabolic process
   input: phytanic acid [PMID 15692150]; pristanic acid [PMID 15692150]
   occurs in: serum [PMID 15692150]
   female

11. activity of Fabp1 [mutant phenotype: PMID 15692150]
   is causally upstream of or within step 12 (gene expression) [mutant phenotype: PMID 15692150]

12. gene expression
   input: Scp2 [PMID 15692150]
   occurs in: liver [PMID 15692150]
   female

Gene products: Fabp1, Scp2